13-Deoxycarminomycin (cpd09180) in ModelSEED biochemistry

formula C26H30NO9, charge 1, mass 500.0; SMILES CC[C@]1(O)CC2=C(C(=O)c3c(c(O)c4cccc(O)c4c3O)C2=O)[C@@H](O[C@H]2C[C@H]([NH3+])[C@H](O)[C@H](C)O2)C1; InChIKey XUUFUFPMPSNQAX-JYFLSIMMSA-O

Synonyms: (1S,3S)-3-ethyl-3,5,10,12-tetrahydroxy-6,11-dioxo-1,2,3,4,6,11-hexahydrotetracen-1-yl 3-azaniumyl-2,3,6-trideoxy-alpha-L-lyxo-hexopyranoside

KEGG C12428; MetaCyc CPD-15732; ChEBI 140329

Formed in:
- H+ + D 788-1 => CO2 + 13-Deoxycarminomycin (rxn04518)
- H+ + 10-carboxy-3-deoxycarminomycin => CO2 + 13-Deoxycarminomycin (rxn41577)
Consumed in:
- 13-Deoxycarminomycin <=> Feudomycin A (rxn04519, EC 2.1.1.-)
- 13-Deoxycarminomycin => 13-Dihydrocarminomycin (rxn04523)
- S-Adenosyl-L-methionine + 13-Deoxycarminomycin <=> S-Adenosyl-homocysteine + H+ + Feudomycin A (rxn39752)
- NADPH + O2 + H+ + 13-Deoxycarminomycin => H2O + NADP + 13-Dihydrocarminomycin (rxn39756)
- NADPH + O2 + H+ + 13-Deoxycarminomycin => H2O + NADP + 13-dihydrocarminomycin (rxn54081)